EC 3.4.21.4: trypsin (BRENDA) (part 8 of 19)
Reaction: preferential cleavage: Arg-/-, Lys-/-

Inhibitors (-) (continued):
- NaCl (exhibits a progressive decrease in activity with increasing NaCl concentration (0-30%)); Sarda sarda [Klomklao 2007]
- NaCl (relative activities of trypsin isozymes A, B, and C at 15% NaCl are approximately 39%, 38% and 40% of maximal activity, respectively); Sardinella aurita [Ben Khaled 2011]
- NaCl (trypsin activity decreases continuously as NaCl concentration increases from 030%); Pterygoplichthys disjunctivus [Villalba-Villalba 2013]
- Nafamostat (potent inhibitor); Bos taurus [Ramjee 2000]
- nafamostat mesilate (IC50: 0.00003 mM); Bos taurus [Hijikata-Okunomiya 2000]
- Nalpha-(2-naphthylsulfonyl)-L-3-amidino-phenylalanine-4'-acetyl-piperazide; Fusarium oxysporum [Dullweber 2001]
- Nalpha-(2-naphthylsulfonyl)-L-3-amidino-phenylalanine-4'-methylpiperidide; Fusarium oxysporum [Dullweber 2001]
- Nalpha-(2-naphthylsulfonyl)-L-3-amidino-phenylalanine-D-pipecolic acid; Fusarium oxysporum [Dullweber 2001]
- Nalpha-(2-naphthylsulfonyl)-L-3-amidino-phenylalanine-D-pipecolic acid methyl ester; Fusarium oxysporum [Dullweber 2001]
- Nalpha-(2-naphthylsulfonyl)-L-3-amidino-phenylalanine-isopecotinic acid; Fusarium oxysporum [Dullweber 2001]
- Nalpha-(2-naphthylsulfonyl)-L-3-amidino-phenylalanine-isopecotinic acid methylester; Fusarium oxysporum [Dullweber 2001]
- Nalpha-(2-naphthylsulfonyl)-L-3-amidino-phenylalanine-piperazide; Fusarium oxysporum [Dullweber 2001]
- Nalpha-p-tosyl-L-lysine chloromethyl ketone (complete inhibition); Oncorhynchus masou [Kanno 2009]
- Nalpha-tosyl-L-Lys-chloromethyl ketone; Corcyra cephalonica, Diatraea saccharalis, Sitotroga cerealella, Spodoptera frugiperda [Macedo 2010]
- Nalpha-tosyl-L-Lys-chloromethyl ketone (91% inhibition at 1 mM); Albatrossia pectoralis [Klomklao 2009]
- Nalpha-tosyl-L-Lys-chloromethylketone; Gadus morhua [Stefansson 2010]
- Nalpha-tosyl-L-Lys-chloromethylketone (79% inhibition at 5 mM); Eleginus gracilis [Fuchise 2009]
- Nalpha-tosyl-L-Lys-chloromethylketone (89% inhibition at 5 mM); Gadus macrocephalus [Fuchise 2009]
- Nalpha-tosylglycyl-3-amidino-DL-phenylalanine-methyl ester; Rattus norvegicus [Reyda 2003]
- napsagatran; Fusarium oxysporum [Dullweber 2001]
- napsagatran ethylester; Fusarium oxysporum [Dullweber 2001]
- nexin-1 (nexin-1 inhibits isozymes trypsin-1 ad trypsin-2, nexin-1 inhibits trypsin-4 and forms stable complexes only with this trypsin isoenzyme); Homo sapiens [Koistinen 2009]
- oMCoTI-II; Bos taurus [Garcia Boy 2009]
- ovomucoid; Gadus morhua, Bos taurus, Sus scrofa [Asgeirsson 1989, Takekawa 2006]
- ovomucoid (chicken ovomucoid); Canis lupus familiaris [Ohlsson 1973]
- p-amidinosalicylidene-L-alaninato(aqua)copper(II); Bos taurus [Toyota 2001]
- p-nitrophenyl-p'-guanidino-benzoate (irreversible trypsin inhibitor); Canis lupus familiaris [Deppe 2010]
- p-tosyl-L-Lys-chloromethane; Gadus morhua [Asgeirsson 1989]
- p-tosyl-L-Lys-chloromethane (reaction towards B chain of insulin is inhibited, the activity towards the A-chain is not significantly affected); Streptomyces griseus [Olafson 1975]
- pancreatic secretory trypsin inhibitor (a Kazal-type specific trypsin inhibitor with narrow specificity for the inhibition of trypsin, with very little or no inhibitory capacity against other serine proteinases, even those exhibiting trypsin-like specificity); Bos taurus [Bania 2008]
- pancreatic secretory trypsin inhibitor (also known as serine protease inhibitor Kazal type 1); Rattus norvegicus [Marchbank 2009]
- Pancreatic trypsin inhibitor (bovine pancreatic trypsin inhibitor); Sus scrofa [Jeohn 1995]
- Pancreatic trypsin inhibitor (i.e. trasylol, kallikrein inactivator); Bos taurus [Bode 1979]
- PdKI-3.1 (isolation of two highly pH- and thermo-stable Kunitz-type inhibitors of trypsin from seeds of the tree Pithecellobium dumosum, overview); Ceratitis capitata, Plodia interpunctella, Zabrotes subfasciatus [Oliveira 2009]
- PdKI-3.2 (isolation of two highly pH- and thermo-stable Kunitz-type inhibitors of trypsin from seeds of the tree Pithecellobium dumosum, overview); Ceratitis capitata, Plodia interpunctella, Zabrotes subfasciatus [Oliveira 2009]
- pefabloc; Sus scrofa [Noguchi 2009]
- Pefabloc SC (1 mM, 4.5% residual activity); Channa argus [Zhou 2012]
- Pefabloc SC (complete inhibition of trypsin A and B at 1 mM); Lateolabrax japonicus [Cai 2011]
- Pefabloc SC (completely inhibits isoenzymes trypsin-1, trypsin-2, and trypsin-4); Homo sapiens [Koistinen 2009]
- pepstatin; Sitophilus zeamais [Silva 2010]
- pepstatin A (26% inhibition at 0.01 mM); Epinephelus coioides [Liu 2011]
- Phaseolus vulgaris trypsin inhibitor (two different variants of 132 kDa and 118 kDA from navy beans and red kidney beans, respectively, isolated by heat treatment and ammonium sulfate fractionation); Bos taurus [Wati 2010]
- phenyl methyl sulphonyl fluoride (100% inhibition); Pterygoplichthys disjunctivus [Villalba-Villalba 2013]
- phenylbutylamine; Bos taurus, salmon [Leiros 2004]
- Phenylethylamine; Bos taurus, salmon [Leiros 2004]
- phenylmethyl sulfonyl fluoride; Gadus morhua, Sitophilus zeamais [Asgeirsson 1989, Silva 2010]
- phenylmethylsulfonyl fluoride; Silurus glanis, Penaeus vannamei, Astacus astacus, Penaeus japonicus, Penaeus paulensis, Rhynchophorus ferrugineus, Rhyzopertha dominica, Triatoma infestans [Ulitina 2005, Sainz 2004, Muhlia-Almazan 2008]
- phenylmethylsulfonyl fluoride (10 mM, 4.5% residual activity); Channa argus [Zhou 2012]
- phenylmethylsulfonyl fluoride (100 mM, complete inhibition); Cirrhinus mrigala [Khangembam 2015]
- phenylmethylsulfonyl fluoride (5 mM, 43% residual activity); Oncorhynchus tshawytscha [Kurtovic 2006]
- phenylmethylsulfonyl fluoride (a serine protease inhibitor, over 90% inhibition of trypsin isozymes A, B and C at 5 mM); Sardinella aurita [Ben Khaled 2011]
- phenylmethylsulfonyl fluoride (partial); Sardinops caeruleus [Castillo-Yanez 2005]
- Phenylmethylsulfonylfluoride; Zabrotes subfasciatus [Magalhaes 2007]
- Phenylmethylsulfonylfluoride (89.5% inhibition at 1 mM); Sarda sarda [Klomklao 2007]
- Phenylpropylamine; Bos taurus, salmon [Leiros 2004]
- Plathymenia foliolosa trypsin inhibitor (PFTI); Bos taurus [Ramos 2008]
- PMSF; Gadus morhua [Stefansson 2010]
- PMSF (0.1 mM, isoenzyme aT-I loses 89% of its activity, isoenzyme aT-II loses 80% of its activity); Engraulis japonicus [Ahsan 2001]
- PMSF (61% inhibition at 1 mM, complete inhibition at 5 mM); Sepia officinalis [Balti 2009]
- PMSF (62% inhibition at 1 mM, complete inhibition at 5 mM); Boops boops [Barkia 2009]
- PMSF (73% inhibition at 1 mM); Colossoma macropomum [Marcuschi 2010]
- PMSF (80% inhibition at 1 mM, complete at 5 mM); Balistes capriscus [Jellouli 2009]
- PMSF (80.7% inhibition of trypsin A, 57.4% of trypsin B at 0.1 mM. 96.4% inhibition of trypsin A, 93.2% of trypsin B at 1 mM); Lateolabrax japonicus [Cai 2011]
- PMSF (89% inhibition at 5 mM); Mustelus mustelus [Bougatef 2010]
- PMSF (complete inhibition); Oncorhynchus masou [Kanno 2009]
- polylysine (immobilized enzyme); Bos taurus [Shtelzer 1992]
- porcine secretory inhibitors; Canis lupus familiaris [Ohlsson 1973]
- porcine trypsin inhibitor (0.01 mM, more than 95% inhibition); Scomberomorus sierra [Valdez-Melchor 2013]
- potato inhibitor II (strong inhibition of HzTrypsin-C, no inhibition of HzTrypsin-S); Helicoverpa zea [Volpicella 2003]
- Protease Inhibitor Cocktail; Salmo salar [Larsen 2008]
- Putranjiva roxburghii trypsin inhibitor (highly potent inhibitor of bovine trypsin, trypsin inhibitory activity of Putranjiva roxburghii trypsin inhibitor is completely retained up to 70°C, above 70°C, there is a slight decrease in the inhibitory activity retaining almost 85% inhibitory activity up to 80°C, the inhibitory activity of Putranjiva roxburghii trypsin inhibitor falls sharply above 80°C with a loss of almost 80% inhibitory activity at 90°C, only a slight decrease of 5% in inhibitory activity is observed when Putranjiva roxburghii trypsin inhibitor is incubated for 2 h at 100 mM dithiothreitol); Bos taurus [Chaudhary 2008]
- Sagittaria sagittifolia arrowhead protease inhibitor A (API-A); Bos taurus [Jiang 2008]
- small glossy black soybean trypsin inhibitor (inhibitory activity is stable in the pH range 3-13 and in the temperature range 0-60°C, is inhibited by dithiothreitol (5-25 mM) in a dose-dependent manner); Bos taurus [Ye 2009]
- sodium dodecylsulfate (0.5% w/v, no residual activity); Oreochromis niloticus [Unajak 2012]
- soybean Bowman-Birk inhibitor (inhibition of HzTrypsin-C,no inhibition of HzTrypsin-S); Helicoverpa zea [Volpicella 2003]
- soybean Kunitz trypsin inhibitor; Bos taurus [Yang 2009]
- soybean Kunitz trypsin inhibitor (80% of trypsin activity can be inhibited by 42 nM soybean Kunitz trypsin inhibitor); Plutella xylostella [Yang 2009]
- soybean Kunitz trypsin inhibitor (strong inhibition of HzTrypsin-C, no inhibition of HzTrypsin-S); Helicoverpa zea [Volpicella 2003]
- Soybean trypsin inhibitor; Gadus morhua, Penaeus vannamei, Mus musculus, Homo sapiens, Bos taurus, Capra hircus, Penaeus japonicus, Rhynchophorus ferrugineus, Rhyzopertha dominica, Sesamia nonagrioides, Triatoma infestans, Saccharopolyspora erythraea, Sitophilus zeamais [Asgeirsson 1989, Sainz 2004, Nesterov 2008, Chen 2009, Ramos 2008, Ramos 2010, Muhlia-Almazan 2008, Kiser 2009, Demaude 2009, Hernandez-Nistal 2009, Fang 2010a, Silva 2010]
- Soybean trypsin inhibitor (0.01 mM, more than 95% inhibition); Scomberomorus sierra [Valdez-Melchor 2013]
- Soybean trypsin inhibitor (0.025% w/v, 0.3% residual activity); Oncorhynchus tshawytscha [Kurtovic 2006]
- Soybean trypsin inhibitor (0.1 mg/ml, isoenzyme aT-I loses 95% of its activity, isoenzyme aT-II loses 97% of its activity); Engraulis japonicus [Ahsan 2001]
- Soybean trypsin inhibitor (1 mg/ml, 80% inhibition; 80.3% inhibition at 1 mg/ml); Epinephelus coioides [Liu 2011]
- Soybean trypsin inhibitor (250 mM, complete inhibition); Cirrhinus mrigala [Khangembam 2015]
- Soybean trypsin inhibitor (75.6% inhibition); Pterygoplichthys disjunctivus [Villalba-Villalba 2013]
- Soybean trypsin inhibitor (80% inhibition at 1 mg/ml); Gadus macrocephalus [Fuchise 2009]
- Soybean trypsin inhibitor (84% inhibition at 1 mg/ml); Eleginus gracilis [Fuchise 2009]
- Soybean trypsin inhibitor (84.2% inhibition at 1 mg/ml); Sarda sarda [Klomklao 2007]
- Soybean trypsin inhibitor (91% inhibition at 1mg/ml); Gadus chalcogrammus [Kishimura 2007]
- Soybean trypsin inhibitor (91.5% inhibition at 1 mg/ml); Mustelus mustelus [Bougatef 2010]
- Soybean trypsin inhibitor (96% inhibition at 1 mM); Plodia interpunctella [Amorim 2008]
- Soybean trypsin inhibitor (IC50: 0.000009 mM); Bos taurus [Hijikata-Okunomiya 2000]
- Soybean trypsin inhibitor (SBT, complete inhibition at 1 mg/ml); Sepia officinalis [Balti 2009]
- Soybean trypsin inhibitor (a Kunitz trypsin inhibitor from soybean seeds, identification of mutants, several polymorphic types that are controlled by multiple alleles, overview. Development of a single nucleotide amplified polymorphism marker for the classification of the predominant KTi types, Tia and Tib, and evaluation of KTi activities by differing KTi type total 451 soybean mutant lines, overview. Trypsin inhibitor type and trypsin inhibitor activity in TIU/mg, overview); Sus scrofa [Kim 2010]
- Soybean trypsin inhibitor (a serine protease inhibitor, complete inhibition of trypsin isozymes A, B and C at 1 mg/ml); Sardinella aurita [Ben Khaled 2011]
- Soybean trypsin inhibitor (complete inhibition); Sardinops caeruleus, Oncorhynchus masou [Castillo-Yanez 2005, Kanno 2009]
- Soybean trypsin inhibitor (complete inhibition at 1 mg/ml); Boops boops, Balistes capriscus, Lutjanus vitta, Albatrossia pectoralis [Barkia 2009, Jellouli 2009, Khantaphant 2010, Klomklao 2009]
- Soybean trypsin inhibitor (different Kunitz trypsin inhibitors, KTIs, from different soybean lines, 15 soybean experimental lines and varieties, overview); Bos taurus [Torbica 2010]
- Soybean trypsin inhibitor (effective inhibitor); Thunnus albacares [Klomklao 2006b]
- Soybean trypsin inhibitor (isozyme TryIII activity is completely (more than 95%) inhibited by soybean trypsin inhibitor); Cancer pagurus [Hehemann 2008]
- Soybean trypsin inhibitor (strong); Thunnus tonggol [Klomklao 2006a]
- Spinacia oleracea trypsin inhibitor (high affinity between trypsin and Spinacia oleracea trypsin inhibitor); Bos taurus [Kang 2009]
- sun flower trypsin inhibitor-1; Bos taurus [Brzozowski 2008]
- sunflower trypsin inhibitor 1 (SFTI-1, binding and effects on human prostate cancer cells, overview); Bos taurus [Garcia Boy 2009]
- sunflower trypsin inhibitor-1 (SFTI-1); Bos taurus [Legowska 2008]
- sunflower trypsin inhibitor-1 (SFTI-1, a natural 14-residue cyclic peptide, can be used for enzyme separation from other serine proteases, synthesis of SFTI-1-based supports and affinity chromatography, overview. Inhibition of trypsin by some acyclic SFTI-1 analogues, e.g. [Lys5]-SFTI-1, [Arg5]-SFTI-1, and [Phe5]-SFTI-1, no inhibition by [Leu5]-SFTI-1, overview); Bos taurus [Pereira 2009]
- SVIGCWTKSIPPRPCFVK-amide (HV-BBI is a Bowman-Birk type protease inhibitor from the skin secretion of the Chinese Bamboo odorous frog Huia versabilis, SVIGCWTKSIPPRPCFVK-amide is a synthetic replicate of HV-BBI with the wild-type K (Lys8) residue in the presumed P1 position and is a potent, competitive, and reversible inhibitor of trypsin); Homo sapiens [Song 2008]
- SVIGCWTRSIPPRPCFVK-amide (HV-BBI is a Bowman-Birk type protease inhibitor from the skin secretion of the Chinese Bamboo odorous frog Huia versabilis, SVIGCWTRSIPPRPCFVK-amide is a synthetic replicate of HV-BBI with the mutant R (Arg8) residue in the presumed P1 position and is a competitive, and reversible inhibitor of trypsin with reduced potency compared to the wild type peptide SVIGCWTKSIPPRPCFVK-amide); Homo sapiens [Song 2008]
- T5E/N18R/T20G/P21S/T22D/K31M mutant Schistocerca gregaria protease (trypsin) inhibitor 1 (the mutant inhibitor is improved compared to the wild-type inhibitor protein); Bos taurus [Wahlgren 2011]
- Tamarindus indica trypsin inhibitor (a Kunitz-type inhibitor); Sus scrofa [Tomar 2009]
- thionine (from cowpea, inhibits trypsin, no inhibition of chymotrypsin); Bos taurus [Melo 2002]
- tissue inhibitor of matrix metalloproteinases-2 (TIMP-2, prevents the C-terminal truncation of activated metalloproteinase-2, without affecting the generation of the initial 62 kDa activated species); Sus scrofa [Lindstad 2005]
- tosyl-L-lysine-chloromethyl ketone; Sesamia nonagrioides [Diaz-Mendoza 2007]
- tosyl-L-lysyl chloromethyl ketone; Astacus astacus, Penaeus japonicus, Penaeus paulensis, Rhyzopertha dominica, Triops sp. [Muhlia-Almazan 2008]
- tosyl-L-Phe chloromethyl ketone; Penaeus vannamei [Sainz 2004]
- TPI-1; Bos taurus [Hernandez-Nistal 2009]
- TPI-2; Bos taurus [Hernandez-Nistal 2009]
- trans-epoxysuccinyl-L-leucylamido-(4-guanidino) butane; Rhyzopertha dominica [Muhlia-Almazan 2008]
- trans-epoxysuccinyl-L-leucylamido-(4-guanidino)butane; Sesamia nonagrioides [Muhlia-Almazan 2008]
- trypsin inhibitor I-S Type from soybean (reversible trypsin inhibitor); Canis lupus familiaris [Deppe 2010]
- trypsin modulating oostatic factor (the hexapeptide NPTNLH is secreted at the last stage of vitellogenesis and inhibits the biosynthesis of trypsin in insect midgut cells); Sarcophaga bullata [Kowalik-Jankowska 2008]
- tumor-associated trypsin inhibitor (i.e. TATI, endogenous inhjibitor expressed in the cytoplasm of colon mucosa and colorectal cancer cells, shows prognostic significance of tumour-specific TATI expression in colorectal cancer, inhibitor expression is associated with a significantly decreased overall survival of colon cancer patients, and with increased liver metastasis, overview); Homo sapiens [Gaber 2009]
- tumor-associated trypsin inhibitor (specific inhibition of degradation of gelatin and collagen type II); Bos taurus, Homo sapiens [Stenman 2005]
- tumor-associated trypsin inhibitor (very efficient inhibition of trypsin-1 and trypsin-2, but not of trypsin-4); Homo sapiens [Koistinen 2009]
- ulinastatin; Sus scrofa [Wee 2008, Noguchi 2009]
- urinary trypsin inhibitor; Rattus norvegicus, Mus musculus [Itabashi 2008, Inoue 2008]
- urinary trypsin inhibitor (urinary trypsin inhibitor reduces nuclear factor-kappa B activation and downregulates the expression of its related mediators, followed by the inhibition of neutrophil aggregation and infiltration in hepatic ischemiareperfusion injury); Mus musculus [Wu 2009b]

References:
[Bode 1979] Bode, W. Aktivierung, Aktivität und Inhibierung des Rindertrypsins (1979), Naturwissenschaften, 66, 251-258.
[Asgeirsson 1989] Asgeirsson, B.; Fox, J.W.; Bjarnason, J.B. Purification and characterization of trypsin from the poikilotherm Gadus morhua (1989), Eur. J. Biochem., 180, 85-94.
[Olafson 1975] Olafson, R.W.; Smilie, L.B. Enzymic and physicochemical properties of Streptomyces griseus trypsin (1975), Biochemistry, 14, 1161-1167.
[Ohlsson 1973] Ohlsson, K.; Tegner, H. Anionic and cationic dog trypsin. Isolation and partial characterization (1973), Biochim. Biophys. Acta, 317, 328-337.
[Jeohn 1995] Jeohn, G.H.; Serizawa, S.; Iwamatsu, A.; Takahashi, K. Isolation and characterization of gastric trypsin from the microsomal fraction of porcine gastric antral mucosa (1995), J. Biol. Chem., 270, 14748-14755.
[Shtelzer 1992] Shtelzer, S.; Rappoport, S.; Avnir, D.; Ottolenghi, M.; Braun, S. Properties of trypsin and of acid phosphatase immobilized in sol-gel glass matrices (1992), Biotechnol. Appl. Biochem., 15, 227-235.
[Volpicella 2003] Volpicella, M.; Ceci, L.R.; Cordewener, J.; America, T.; Gallerani, R.; Bode, W.; Jongsma, M.A.; Beekwilder, J. Properties of purified gut trypsin from Helicoverpa zea, adapted to proteinase inhibitors (2003), Eur. J. Biochem., 270, 10-19.
[Hijikata-Okunomiya 2000] Hijikata-Okunomiya, A.; Tamao, Y.; Kikumoto, R.; Okamoto, S. Selective inhibition of trypsin by (2R,4R)-4-phenyl-1-[Nalpha-(7-methoxy-2-naphthalenesulfonyl)-L-arginyl]-2-piperidinecarboxylic acid (2000), J. Biol. Chem., 275, 18995-18999.
[Toyota 2001] Toyota, E.; Ng, K.K.; Sekizaki, H.; Itoh, K.; Tanizawa, K.; James, M.N. X-ray crystallographic analyses of complexes between bovine beta-trypsin and Schiff base copper(II) or iron(III) chelates (2001), J. Mol. Biol., 305, 471-479.
[Dullweber 2001] Dullweber, F.; Stubbs, M.T.; Musil, D.; Sturzebecher, J.; Klebe, G. Factorising ligand affinity: a combined thermodynamic and crystallographic study of trypsin and thrombin inhibition (2001), J. Mol. Biol., 313, 593-614.
[Reyda 2003] Reyda, S.; Sohn, C.; Klebe, G.; Rall, K.; Ullmann, D.; Jakubke, H.D.; Stubbs, M.T. Reconstructing the binding site of factor Xa in trypsin reveals ligand-induced structural plasticity (2003), J. Mol. Biol., 325, 963-977.
[Ahsan 2001] Ahsan, M.N.; Watabe, S. Kinetic and structural properties of two isoforms of trypsin isolated from the viscera of Japanese anchovy, Engraulis japonicus (2001), J. Protein Chem., 20, 49-58.
[Leiros 2004] Leiros, H.K.S.; Brandsdal, B.O.; Andersen, O.A.; Os, V.; Leiros, I.; Helland, R.; Otlewski, J.; Willassen, N.P.; Smalas, A.O. Trypsin specificity as elucidated by LIE calculations, X-ray structures, and association constant measurements (2004), Protein Sci., 13, 1056-1070.
[Melo 2002] Melo, F.R.; Rigden, D.J.; Franco, O.L.; Mello, L.V.; Ary, M.B.; Grossi de Sa, M.F.; Bloch, C.Jr. Inhibition of trypsin by cowpea thionin: characterization, molecular modeling, and docking (2002), Proteins Struct. Funct. Genet., 48, 311-319.
[Ramjee 2000] Ramjee, M.K.; Henderson, I.M.; McLoughlin, S.B.; Padova, A. The kinetic and structural characterization of the reaction of nafamostat with bovine pancreatic trypsin (2000), Thromb. Res., 98, 559-569.
[Stenman 2005] Stenman, M.; Ainola, M.; Valmu, L.; Bjartell, A.; Ma, G.; Stenman, U.H.; Sorsa, T.; Luukkainen, R.; Konttinen, Y.T. Trypsin-2 degrades human type II collagen and is expressed and activated in mesenchymally transformed rheumatoid arthritis synovitis tissue (2005), Am. J. Pathol., 167, 1119-1124.
[Ulitina 2005] Ulitina, N.N.; Khablyuk, V.V.; Proskuryakov, M.T. Purification and properties of serine proteinases from European catfish Silurus glanis L. pancreas (2005), Appl. Biochem. Microbiol., 41, 139-144.
[Sainz 2004] Sainz, J.C.; Garcia-Carreno, F.L.; Hernandez-Cortes, P. Penaeus vannamei isotrypsins: purification and characterization (2004), Comp. Biochem. Physiol. B, 138B, 155-162.
[Castillo-Yanez 2005] Castillo-Yanez, F.J.; Pacheco-Aguilar, R.; Garcia-Carreno, F.L.; Navarrete-Del Toro, M.d. Isolation and characterization of trypsin from pyloric caeca of Monterey sardine Sardinops sagax caerulea (2005), Comp. Biochem. Physiol. B, 140B, 91-98.
[Kurtovic 2006] Kurtovic, I.; Marshall, S.N.; Simpson, B.K. Isolation and characterization of a trypsin fraction from the pyloric ceca of chinook salmon (Oncorhynchus tshawytscha) (2006), Comp. Biochem. Physiol. B, 143, 432-440.
[Klomklao 2006a] Klomklao, S.; Benjakul, S.; Visessanguan, W.; Kishimura, H.; Simpson, B.K. Purification and characterization of trypsin from the spleen of Tongol tuna (Thunnus tonggol) (2006), J. Agric. Food Chem., 54, 5617-5622.
[Lindstad 2005] Lindstad, R.I.; Sylte, I.; Mikalsen, S.O.; Seglen, P.O.; Berg, E.; Winberg, J.O. Pancreatic trypsin activates human promatrix metalloproteinase-2 (2005), J. Mol. Biol., 350, 682-698.
[Magalhaes 2007] Magalhaes, C.P.; Fragoso, R.R.; Souza, D.S.; Barbosa, A.E.; Silva, C.P.; Finardi-Filho, F.; da Silva, M.C.; Rocha, T.L.; Franco, O.L.; Grossi-de-Sa, M.F. Molecular and structural characterization of a trypsin highly expressed in larval stage of Zabrotes subfasciatus (2007), Arch. Insect Biochem. Physiol., 66, 169-182.
[Klomklao 2006b] Klomklao, S.; Benjakul, S.; Visessanguan, W.; Kishimura, H.; Simpson, B.K.; Saeki, H. Trypsins from yellowfin tuna (Thunnus albacores) spleen: purification and characterization (2006), Comp. Biochem. Physiol. B Biochem. Mol. Biol., 144, 47-56.
[Kishimura 2007] Kishimura, H.; Klomklao, S.; Benjakul, S.; Chun, B. Characteristics of trypsin from the pyloric ceca of walleye pollock (Theragra chalcogramma) (2007), Food Chem., 106, 194-199.
[Klomklao 2007] Klomklao, S.; Benjakul, S.; Visessanguan, W.; Kishimura, H.; Simpson, B.K. 29 kDa trypsin from the pyloric ceca of Atlantic bonito (Sarda sarda): recovery and characterization (2007), J. Agric. Food Chem., 55, 4548-4553.
[Takekawa 2006] Takekawa, H.; Ina, C.; Sato, R.; Toma, K.; Ogawa, H. Novel carbohydrate-binding activity of pancreatic trypsins to N-linked glycans of glycoproteins (2006), J. Biol. Chem., 281, 8528-8538.
[Diaz-Mendoza 2007] Diaz-Mendoza, M.; Farinos, G.P.; Castanera, P.; Hernandez-Crespo, P.; Ortego, F. Proteolytic processing of native Cry1Ab toxin by midgut extracts and purified trypsins from the Mediterranean corn borer Sesamia nonagrioides (2007), J. Insect Physiol., 53, 428-435.
[Ye 2009] Ye, X.; Bun Ng, T. A trypsin-chymotrypsin inhibitor with antiproliferative activity from small glossy black soybeans (2009), Planta Med., 75, 550-556.
[Deppe 2010] Deppe, M.; Risopatron, J.; Sanchez, R. Trypsin and chymotrypsin are involved in the progesterone-induced acrosome reaction in canine spermatozoa (2010), Reprod. Domest. Anim., 45, 453-457.
[Jiang 2008] Jiang, C.; Bao, R.; Chen, Y. Expression, purification, crystallization and preliminary X-ray diffraction analysis of Sagittaria sagittifolia arrowhead protease inhibitor API-A in complex with bovine trypsin (2008), Acta Crystallogr. Sect. F, 64, 1060-1062.
[Marchbank 2009] Marchbank, T.; Weaver, G.; Nilsen-Hamilton, M.; Playford, R.J. Pancreatic secretory trypsin inhibitor is a major motogenic and protective factor in human breast milk (2009), Am. J. Physiol. Gastrointest. Liver Physiol., 296, G697-G703.
[Nesterov 2008] Nesterov, V.; Dahlmann, A.; Bertog, M.; Korbmacher, C. Trypsin can activate the epithelial sodium channel (ENaC) in microdissected mouse distal nephron (2008), Am. J. Physiol. Renal Physiol., 295, F1052-F1062.
[Hehemann 2008] Hehemann, J.H.; Redecke, L.; Murugaiyan, J.; von Bergen, M.; Betzel, C.; Saborowski, R. Autoproteolytic stability of a trypsin from the marine crab Cancer pagurus (2008), Biochem. Biophys. Res. Commun., 370, 566-571.
[Song 2008] Song, G.; Zhou, M.; Chen, W.; Chen, T.; Walker, B.; Shaw, C. HV-BBI--a novel amphibian skin Bowman-Birk-like trypsin inhibitor (2008), Biochem. Biophys. Res. Commun., 372, 191-196.
[Chen 2009] Chen, N.; Zou, J.; Wang, S.; Ye, Y.; Huang, Y.; Gadda, G.; Yang, J.J. Designing protease sensors for real-time imaging of trypsin activation in pancreatic cancer cells (2009), Biochemistry, 48, 3519-3526.
[Kang 2009] Kang, Z.; Jiang, J.H.; Wang, D.; Liu, K.; Du, L.F. Kunitz-type trypsin inhibitor with high stability from Spinacia oleracea L. seeds (2009), Biochemistry, 74, 102-109.
[Legowska 2008] Legowska, A.; Bulak, E.; Wysocka, M.; Jaskiewicz, A.; Lesner, A.; Debowski, D.; Rolka, K. Peptomeric analogues of trypsin inhibitor SFTI-1 isolated from sunflower seeds (2008), Bioorg. Med. Chem., 16, 5644-5652.
[Wu 2009b] Wu, Y.J.; Ling, Q.; Zhou, X.H.; Wang, Y.; Xie, H.Y.; Yu, J.R.; Zheng, S.S. Urinary trypsin inhibitor attenuates hepatic ischemia-reperfusion injury by reducing nuclear factor-kappa B activation (2009), HBPD INT, 8, 53-58.
[Itabashi 2008] Itabashi, K.; Furuta, K.; Takahashi, T.; Ito, Y.; Katagiri, H.; Sato, K.; Kakita, A.; Watanabe, M. Urinary trypsin inhibitor improves viability of the liver in brain-dead rats (2008), Hepatogastroenterology, 55, 568-573.
[Yang 2009] Yang, L.; Fang, Z.; Dicke, M.; van Loon, J.J.; Jongsma, M.A. The diamondback moth, Plutella xylostella, specifically inactivates Mustard Trypsin Inhibitor 2 (MTI2) to overcome host plant defence (2009), Insect Biochem. Mol. Biol., 39, 55-61.
[Ramos 2008] Ramos, V.d.a..S.; Silva, G.d.e..S.; Freire, M.G.; Machado, O.L.; Parra, J.R.; Macedo, M.L. Purification and characterization of a trypsin inhibitor from Plathymenia foliolosa seeds (2008), J. Agric. Food Chem., 56, 11348-11355.
[Amorim 2008] Amorim, T.M.; Macedo, L.L.; Uchoa, A.F.; Oliveira, A.S.; Pitanga, J.C.; Macedo, F.P.; Santos, E.A.; de Sales, M.P. Proteolytic digestive enzymes and peritrophic membranes during the development of Plodia interpunctella (Lepidoptera: Piralidae): targets for the action of soybean trypsin inhibitor (SBTI) and chitin-binding vicilin (EvV) (2008), J. Agric. Food Chem., 56, 7738-7745.
[Ramos 2010] Ramos, J.J.; Loste, A.; Ferrer, L.M.; Fernandez, A.; Castro, N.; Ortin, A.; Verde, M.T.; Argueello, A.; Figueras, L. Effect of addition of soybean trypsin inhibitor to colostrum on immunological status in goat kids (2010), J. Anim. Physiol. Anim. Nutr. (Berl.), 94, 93-98.
[Inoue 2008] Inoue, K.; Takano, H.; Yanagisawa, R.; Yoshikawa, T. Protective effects of urinary trypsin inhibitor on systemic inflammatory response induced by lipopolysaccharide (2008), J. Clin. Biochem. Nutr., 43, 139-142.
[Muhlia-Almazan 2008] Muhlia-Almazan, A.; Sanchez-Paz, A.; Garcia-Carreno, F.L. Invertebrate trypsins: a review (2008), J. Comp. Physiol. B, 178, 655-672.
[Kowalik-Jankowska 2008] Kowalik-Jankowska, T.; Biega, L.; Kuczer, M.; Konopi?ska, D. Copper(II) complexes of Neobelliera bullata Trypsin Modulating Oostatic Factor and its analogues (2008), J. Inorg. Biochem., 102, 1615-1622.
[Brzozowski 2008] Brzozowski, K.; Majewski, R.; Jaskiewicz, A.; Legowska, A.; Klaudel, L.; Rodziewicz-Motowidlo, S.; Rolka, K. Conformational studies of [Abu(3, 11)]-SFTI-1, an analogue of the trypsin inhibitor isolated from sunflower seeds (2008), J. Pept. Sci., 14, 911-916.
[Bania 2008] Bania, J.; Kubiak, A.; Wojtachnio, K.; Polanowski, A. Pancreatic secretory trypsin inhibitor acts as an effective inhibitor of cysteine proteinases gingipains from Porphyromonas gingivalis (2008), J. Periodont. Res., 43, 232-236.
[Kiser 2009] Kiser, J.Z.; Post, M.; Wang, B.; Miyagi, M. Streptomyces erythraeus trypsin for proteomics applications (2009), J. Proteome Res., 8, 1810-1817.
[Demaude 2009] Demaude, J.; Leveque, M.; Chaumaz, G.; Eutamene, H.; Fioramonti, J.; Bueno, L.; Ferrier, L. Acute stress increases colonic paracellular permeability in mice through a mast cell-independent mechanism: Involvement of pancreatic trypsin (2009), Life Sci., 84, 847-852.
[Koistinen 2009] Koistinen, H.; Koistinen, R.; Zhang, W.M.; Valmu, L.; Stenman, U.H. Nexin-1 inhibits the activity of human brain trypsin (2009), Neuroscience, 160, 97-102.
[Chaudhary 2008] Chaudhary, N.S.; Shee, C.; Islam, A.; Ahmad, F.; Yernool, D.; Kumar, P.; Sharma, A.K. Purification and characterization of a trypsin inhibitor from Putranjiva roxburghii seeds (2008), Phytochemistry, 69, 2120-2126.
[Hernandez-Nistal 2009] Hernandez-Nistal, J.; Martin, I.; Jimenez, T.; Dopico, B.; Labrador, E. Two cell wall Kunitz trypsin inhibitors in chickpea during seed germination and seedling growth (2009), Plant Physiol. Biochem., 47, 181-187.
[Larsen 2008] Larsen, A.K.; Seternes, O.M.; Larsen, M.; Aasmoe, L.; Bang, B. Salmon trypsin stimulates the expression of interleukin-8 via protease-activated receptor-2 (2008), Toxicol. Appl. Pharmacol., 230, 276-282.
[Wee 2008] Wee, Y.M.; Kim, S.C.; Koo, S.K.; Kim, Y.H.; Jung, E.J.; Choi, M.Y.; Park, Y.H.; Park, K.T.; Lim, D.G.; Han, D.J. Improved islet yields after purification following the novel endogenous trypsin inhibitor and histidine-tryptophan-ketoglutarate treatment in pigs (2008), Transplant. Proc., 40, 2585-2587.
[Tomar 2009] Tomar, S.; Patil, D.N.; Datta, M.; Tapas, S.; Preeti, S.; Chaudhary, A.; Sharma, A.K.; Tomar, S.; Kumar, P. Crystallization and preliminary X-ray diffraction analysis of the complex of Kunitz-type tamarind trypsin inhibitor and porcine pancreatic trypsin (2009), Acta Crystallogr. Sect. F, 65, 1179-1181.
[Macedo 2010] Macedo, M.L.; Durigan, R.A.; da Silva, D.S.; Marangoni, S.; Freire, M.G.; Parra, J.R. Adenanthera pavonina trypsin inhibitor retard growth of Anagasta kuehniella (Lepidoptera: Pyralidae) (2010), Arch. Insect Biochem. Physiol., 73, 213-231.
[Marcuschi 2010] Marcuschi, M.; Esposito, T.S.; Machado, M.F.; Hirata, I.Y.; Machado, M.F.; Silva, M.V.; Carvalho, L.B.; Oliveira, V.; Bezerra, R.S. Purification, characterization and substrate specificity of a trypsin from the Amazonian fish tambaqui (Colossoma macropomum) (2010), Biochem. Biophys. Res. Commun., 396, 667-673.
[Fang 2010a] Fang, E.F.; Wong, J.H.; Bah, C.S.; Lin, P.; Tsao, S.W.; Ng, T.B. Bauhinia variegata var. variegata trypsin inhibitor: from isolation to potential medicinal applications (2010), Biochem. Biophys. Res. Commun., 396, 806-811.
[Gaber 2009] Gaber, A.; Johansson, M.; Stenman, U.H.; Hotakainen, K.; Ponten, F.; Glimelius, B.; Bjartell, A.; Jirstroem, K.; Birgisson, H. High expression of tumour-associated trypsin inhibitor correlates with liver metastasis and poor prognosis in colorectal cancer (2009), Br. J. Cancer, 100, 1540-1548.
[Noguchi 2009] Noguchi, H.; Ueda, M.; Hayashi, S.; Kobayashi, N.; Okitsu, T.; Iwanaga, Y.; Nagata, H.; Liu, X.; Kamiya, H.; Levy, M.F.; Matsumoto, S. Comparison of trypsin inhibitors in preservation solution for islet isolation (2009), Cell Transplant., 18, 541-547.
[Silva 2010] Silva, L.B.; Reis, A.P.; Pereira, E.J.; Oliveira, M.G.; Guedes, R.N. Partial purification and characterization of trypsin-like proteinases from insecticide-resistant and -susceptible strains of the maize weevil, Sitophilus zeamais (2010), Comp. Biochem. Physiol. B, 155, 12-19.
[Stefansson 2010] Stefansson, B.; Helgadottir, L.; Olafsdottir, S.; Gudmundsdottir, A.; Bjarnason, J.B. Characterization of cold-adapted Atlantic cod (Gadus morhua) trypsin I--kinetic parameters, autolysis and thermal stability (2010), Comp. Biochem. Physiol. B, 155, 186-194.
[Kanno 2009] Kanno, G.; Yamaguchi, T.; Kishimura, H.; Yamaha, E.; Saeki, H. Purification and characteristics of trypsin from masu salmon (Oncorhynchus masou) cultured in fresh-water (2009), Fish Physiol. Biochem., 36, 637-645.
[Barkia 2009] Barkia, A.; Bougatef, A.; Nasri, R.; Fetoui, E.; Balti, R.; Nasri, M. Trypsin from the viscera of Bogue (Boops boops): isolation and characterisation (2009), Fish Physiol. Biochem., 36, 893-902.
[Balti 2009] Balti, R.; Barkia, A.; Bougatef, A.; Ktari, N.; Nasri, M. A heat-stable trypsin from the hepatopancreas of the cuttlefish (Sepia officinalis): Purification and characterisation (2009), Food Chem., 113, 146-154.
[Fuchise 2009] Fuchise, T.; Kishimura, H.; Sekizaki, H.; Nonami, Y.; Kanno, G.; Klomklao, S.; Benjakul, S.; Chun, B. Purification and characteristics of trypsins from cold-zone fish, Pacific cod (Gadus macrocephalus) and saffron cod (Eleginus gracilis) (2009), Food Chem., 116, 611-616.
[Jellouli 2009] Jellouli, K.; Bougatef, A.; Daassi, D.; Balti, R.; Barkia, A.; Nasri, M. New alkaline trypsin from the intestine of Grey triggerfish (Balistes capriscus) with high activity at low temperature: purification and characterisation (2009), Food Chem., 116, 644-650.
[Khantaphant 2010] Khantaphant, S.; Benjakul, S. Purification and characterization of trypsin from the pyloric caeca of brownstripe red snapper (Lutjanus vitta) (2010), Food Chem., 120, 658-664.
[Klomklao 2009] Klomklao, S.; Kishimura, H.; Benjakul, S. Trypsin from the pyloric ceca of pectoral rattail (Coryphaenoides pectoralis): purification and characterization (2009), J. Agric. Food Chem., 57, 7097-7103.
[Bougatef 2010] Bougatef, A.; Balti, R.; Nasri, R.; Jellouli, K.; Souissi, N.; Nasri, M. Biochemical properties of anionic trypsin acting at high concentration of NaCl purified from the intestine of a carnivorous fish: smooth hound (Mustelus mustelus) (2010), J. Agric. Food Chem., 58, 5763-5769.
[Torbica 2010] Torbica, A.M.; Z?ivancev, D.R.; Nikolic, Z.T.; Dordevic, V.B.; Nikolovski, B.G. Advantages of the lab-on-a-chip method in the determination of the Kunitz trypsin inhibitor in soybean varieties (2010), J. Agric. Food Chem., 58, 7980-7985.
[Pereira 2009] Pereira, H.J.; Salgado, M.C.; Oliveira, E.B. Immobilized analogues of sunflower trypsin inhibitor-1 constitute a versatile group of affinity sorbents for selective isolation of serine proteases (2009), J. Chromatogr. B, 877, 2039-2044.
[Wati 2010] Wati, R.K.; Theppakorn, T.; Benjakul, S.; Rawdkuen, S. Trypsin inhibitor from 3 legume seeds: fractionation and proteolytic inhibition study (2010), J. Food Sci., 75, C223-C228.
[Garcia Boy 2009] Garcia Boy, R.; Mier, W.; Nothelfer, E.M.; Altmann, A.; Eisenhut, M.; Kolmar, H.; Tomaszowski, M.; Kraemer, S.; Haberkorn, U. Sunflower trypsin inhibitor 1 derivatives as molecular scaffolds for the development of novel peptidic radiopharmaceuticals (2009), Mol. Imaging Biol., 12, 377-385.
[Oliveira 2009] Oliveira, A.S.; Migliolo, L.; Aquino, R.O.; Ribeiro, J.K.; Macedo, L.L.; Bemquerer, M.P.; Santos, E.A.; Kiyota, S.; de Sales, M.P. Two Kunitz-type inhibitors with activity against trypsin and papain from Pithecellobium dumosum seeds: purification, characterization, and activity towards pest insect digestive enzyme (2009), Protein Pept. Lett., 16, 1526-1532.
[Kim 2010] Kim, D.S.; Lee, K.J.; Kim, J.B.; Kim, S.H.; Song, J.Y.; Seo, Y.W.; Lee, B.M.; Kang, S.Y. Identification of Kunitz trypsin inhibitor mutations using SNAP markers in soybean mutant lines (2010), Theor. Appl. Genet., 121, 751-760.
[Cai 2011] Cai, Q.F.; Jiang, Y.K.; Zhou, L.G.; Sun, L.C.; Liu, G.M.; Osatomi, K.; Cao, M.J. Biochemical characterization of trypsins from the hepatopancreas of Japanese sea bass (Lateolabrax japonicus) (2011), Comp. Biochem. Physiol. B, 159, 183-189.
[Ben Khaled 2011] Ben Khaled, H.; Jellouli, K.; Souissi, N.; Ghorbel, S.; Barkia, A.; Nasri, M. Purification and characterization of three trypsin isoforms from viscera of sardinelle (Sardinella aurita) (2011), Fish Physiol. Biochem., 37, 123-133.
[Liu 2011] Liu, C.H.; Shiu, Y.L.; Hsu, J.L. Purification and characterization of trypsin from the pyloric ceca of orange-spotted grouper, Epinephelus coioides (2011), Fish Physiol. Biochem., 38, 837-848.
[Wahlgren 2011] Wahlgren, W.Y.; Pal, G.; Kardos, J.; Porrogi, P.; Szenthe, B.; Patthy, A.; Graf, L.; Katona, G. The catalytic aspartate is protonated in the Michaelis complex formed between trypsin and an in vitro evolved substrate-like inhibitor: a refined mechanism of serine protease action (2011), J. Biol. Chem., 286, 3587-3596.
[Zhou 2012] Zhou, L.; Ruan, M.; Cai, Q.; Liu, G.; Sun, L.; Su, W.; Cao, M. Purification, characterization and cDNA cloning of a trypsin from the hepatopancreas of snakehead (Channa argus) (2012), Comp. Biochem. Physiol. B, 161, 247-254.
[Unajak 2012] Unajak, S.; Meesawat, P.; Paemanee, A.; Areechon, N.; Engkagul, A.; Kovitvadhi, U.; Kovitvadhi, S.; Rungruangsak-Torrissen, K.; Choowongkomon, K. Characterisation of thermostable trypsin and determination of trypsin isozymes from intestine of Nile tilapia (Oreochromis niloticus L.) (2012), Food Chem., 134, 1533-1541.
[Villalba-Villalba 2013] Villalba-Villalba, A.G.; Ramirez-Suarez, J.C.; Valenzuela-Soto, E.M.; Sanchez, G.G.; Ruiz, G.C.; Pacheco-Aguilar, R. Trypsin from viscera of vermiculated sailfin catfish, Pterygoplichthys disjunctivus, Weber, 1991: its purification and characterization (2013), Food Chem., 141, 940-945.
[Khangembam 2015] Khangembam, B.K.; Chakrabarti, R. Trypsin from the digestive system of carp Cirrhinus mrigala: purification, characterization and its potential application (2015), Food Chem., 175, 386-394.
[Valdez-Melchor 2013] Valdez-Melchor, R.; Ezquerra-Brauer, J.; Cinco-Moroyoqui, F.; Castillo-Yanez, F.; Cardenas-Lopez, J. Purification and partial characterization of trypsin from the viscera of tropical sierra (Scomberomorus Sierra) from the Gulf of California (2013), J. Food Biochem., 37, 694-701.